17alpha-estradiol 3-O-(beta-D-glucuronate) (cpd39966) in ModelSEED biochemistry

formula C24H31O8, charge -1; SMILES C[C@]12CC[C@@H]3c4ccc(O[C@@H]5O[C@H](C(=O)[O-])[C@@H](O)[C@H](O)[C@H]5O)cc4CC[C@H]3[C@@H]1CC[C@H]2O; InChIKey MUOHJTRCBBDUOW-FNUZHIFDSA-M

Synonyms: 17alpha-hydroxyestra-1,3,5(10)-trien-3-yl beta-D-glucopyranosiduronate

ChEBI 57529

Formed in:
- UDPglucuronate + 17alpha-Estradiol => UDP + H+ + 17alpha-estradiol 3-O-(beta-D-glucuronate) (rxn53374)
Consumed in:
- UDP-N-acetylglucosamine + 17alpha-estradiol 3-O-(beta-D-glucuronate) <=> UDP + H+ + 17alpha-(N-acetyl-alpha-D-glucosaminyl)estradiol 3-glucosiduronate (rxn48887)